Organism: Homo sapiens

Steps (the source gives no order):

Step 1. SapM binds RAB7A
Equation: RAB7A(2-207) [phagocytic vesicle membrane] + SapM [cytosol] -> SapM:RAB7 [phagocytic vesicle membrane]
Mtb phosphatidylinositol-3-phosphatase (SapM) blocks autophagosome-lysosome fusion in macrophages by binding to the human ras related protein Rab-7a (RAB7) (Hu et.al 2015).
Where:
  SapM:RAB7 = complex of RAB7A(2-207), SapM
References, PMID: 25896765
Follows, from another pathway: SecA2 transports SapM from cytoplasm to cytosol

Step 2. Eis acetylates DUSP16
Equation: Ac-CoA + DUSP16 -> Ac-55-DUSP16 + CoA-SH + H+
Compartment: cytosol
Enzyme or catalyst: Eis, N-acetyltransferase activity (EC 2.3.1.5)
Mtb N-acetyltransferase Eis (Eis) acts as an N-acetyltransferase to acetylate lysine at coordinate 55 within the docking domain of the human dual specificity protein phosphatase 16 (DUSP16). This acetylation significantly down-regulates the phosphorylation of c-Jun N-terminal kinase (JNK) (Kim et al. 2012).
Where:
  Ac-CoA = acetyl-CoA(4-)
  Ac-55-DUSP16: with N6-acetyl-L-lysine at 55
  CoA-SH = coenzyme A(4-)
References, PMID: 22547814

Participating genes (2): DUSP16, RAB7A
Mycobacterium tuberculosis H37Rv genes: eis, sapM

Name of the pathway: Suppression of autophagy
Reactome R-HSA-9636569; GO: symbiont-mediated suppression of host programmed cell death (GO:0052041)

Part of: Response of Mtb to phagocytosis

Autophagy, a distinct pathway of programmed cell death, is used by the phagocyte primarily to eradicate damaged cell organelles or unused proteins. As Mtb damages the phagosomal membrane it has to block autophagy processes to ensure maximum replication before exit from the cell (Jo 2013).
References, PMID: 23620156